Pathway figure: Biology of Forgetting – A Perspective
Paper: The Biology of Forgetting – A Perspective. Ronald L. Davis, et al. Neuron. ;95(3):490-503. PMC5657245, Figure 3
Text mining of the figure suggests these Homo sapiens genes: ACTA2, RAC1, ACTA1, PSMG3, CFL2, ACTB, REST, DSTN, ACTG1, CFL1, ACTG2, ACTC1

Caption: A subset of dopamine neurons that innervate the mushroom body neurons promote forgetting. Although these neurons exhibit chronic activity, they are modulated by external and internal factors with increased sensory stimulation increasing their activity and sleep/rest decreasing their activity. The signal from the dopamine neurons is received by the DAMB receptor expressed on mushroom body neurons. This signal is communicated through a signaling complex scaffolded by the protein Scribble and containing Rac1, Pac3, and Cofilin. Cofilin regulates the remodeling of the actin cytoskeleton to mediate active forgetting. As conceptualized in , the mushroom body neurons in this case are “engram cells.” Neurons that promote forgetting (dopamine neurons) in the engram cells are thus termed “forgetting cells.”
